4-(3-Hydroxy-2-naphthyl)-2-oxobut-3-enoic acid (cpd14929) in ModelSEED biochemistry

formula C14H9O4, charge -1, mass 241.0; SMILES O=C([O-])C(=O)/C=C/c1cc2ccccc2cc1O; InChIKey LVEQUEJWJRJCST-AATRIKPKSA-M

KEGG C16210

Formed in:
- 6,7-Benzocoumarin => 4-(3-Hydroxy-2-naphthyl)-2-oxobut-3-enoic acid (rxn07507)
- O2 + 1,2-Anthracenediol => H+ + 4-(3-Hydroxy-2-naphthyl)-2-oxobut-3-enoic acid (rxn07515, EC 1.13.11.-)
Consumed in:
- 2 H2O + 4-(3-Hydroxy-2-naphthyl)-2-oxobut-3-enoic acid => Pyruvate + 3 H+ + 3-Hydroxy-2-naphthoate (rxn07506)